Richards2016 - Genome-scale metabolic reconstruction of Methanococcus maripaludis (iMR539) (BioModels BIOMD0000001099): LOS core oligosaccharide biosynthesis
Organism: Methanococcus maripaludis
1 reaction and 1 gene.

1. glucosyltransferase I (LPS core synthesis) (rxn08618[c0]), EC 2.4.1.-
   UDP-glucose + inner core oligosaccharide lipid A -> UDP + glucosyl-inner core oligosaccharide lipid A  (cytosol)
   Genes: MMP1293